Relations of Homo sapiens LINC01169 in Comparative Toxicogenomics Database, through Pathway Commons

LINC01169 is affected by Aflatoxin B2 alpha [PMID 30157460]; aflatoxin B1 [PMID 30157460]; benzo[a]pyrene [PMID 30157460]; benzo[e]pyrene [PMID 30157460]; formaldehyde [PMID 27905399]; methapyrilene [PMID 30157460].